saxagliptin
organism not stated, Comparative Toxicogenomics Database, MeSH C502994

Saxagliptin results in decreased activity of protein:
- DPP4 (PMID 20518802)
